Androstenol
Organism: Homo sapiens

Receptors in cell-cell communication lists:
AR (Androgen receptor): listed by MetaLinksDB; metabolite pred_bind; score 494; metabolite binding
ESR1 (Estrogen receptor): listed by MetaLinksDB; metabolite binding; score 501; score 496
ESR2 (Estrogen receptor beta): listed by MetaLinksDB; metabolite binding; score 490; score 481
ESRRA (Steroid hormone receptor ERR1): listed by MetaLinksDB; metabolite binding; score 499; score 479
ESRRB (Steroid hormone receptor ERR2): listed by MetaLinksDB; metabolite binding; score 513; score 506
ESRRG (Estrogen-related receptor gamma): listed by MetaLinksDB; metabolite binding; score 479; score 438
NR0B1 (Nuclear receptor subfamily 0 group B member 1): listed by MetaLinksDB; metabolite binding; score 507; score 502
NR0B2 (Nuclear receptor subfamily 0 group B member 2): listed by MetaLinksDB; metabolite binding; score 501; score 498
NR1H2 (Oxysterols receptor LXR-beta): listed by MetaLinksDB; metabolite binding; score 438; score 508
NR1H3 (Oxysterols receptor LXR-alpha): listed by MetaLinksDB; metabolite binding; score 438; score 485
NR1H4 (Bile acid receptor): listed by MetaLinksDB; metabolite binding; score 534
NR1I2 (Nuclear receptor subfamily 1 group I member 2): listed by MetaLinksDB; metabolite binding; score 519
NR1I3 (Nuclear receptor subfamily 1 group I member 3): listed by MetaLinksDB; metabolite binding; score 981; metabolite inhibition
NR2C1 (Nuclear receptor subfamily 2 group C member 1): listed by MetaLinksDB; metabolite binding; score 438
NR2C2 (Nuclear receptor subfamily 2 group C member 2): listed by MetaLinksDB; metabolite binding; score 438
NR2E1 (Nuclear receptor subfamily 2 group E member 1): listed by MetaLinksDB; metabolite binding; score 438
NR2F1 (COUP transcription factor 1): listed by MetaLinksDB; metabolite binding; score 438
NR2F2 (COUP transcription factor 2): listed by MetaLinksDB; metabolite binding; score 438
NR2F6 (Nuclear receptor subfamily 2 group F member 6): listed by MetaLinksDB; metabolite binding; score 438
NR3C1 (Glucocorticoid receptor): listed by MetaLinksDB; metabolite binding; score 438
NR3C2 (Mineralocorticoid receptor): listed by MetaLinksDB; metabolite binding; score 438
NR6A1 (Nuclear receptor subfamily 6 group A member 1): listed by MetaLinksDB; metabolite binding; score 438
PGR (Progesterone receptor): listed by MetaLinksDB; metabolite binding; score 518
PPARD (Peroxisome proliferator-activated receptor delta): listed by MetaLinksDB; metabolite binding; score 487; score 438
PPARG (Peroxisome proliferator-activated receptor gamma): listed by MetaLinksDB; metabolite binding; score 537
RARA (Retinoic acid receptor alpha): listed by MetaLinksDB; metabolite binding; score 438
RARB (Retinoic acid receptor beta): listed by MetaLinksDB; metabolite binding; score 577
RARG (Retinoic acid receptor gamma): listed by MetaLinksDB; metabolite binding; score 438
RXRA (Retinoic acid receptor RXR-alpha): listed by MetaLinksDB; metabolite binding; score 520; score 516
RXRB (Retinoic acid receptor RXR-beta): listed by MetaLinksDB; metabolite binding; score 501; score 500
RXRG (Retinoic acid receptor RXR-gamma): listed by MetaLinksDB; metabolite binding; score 495; score 492
THRA (Thyroid hormone receptor alpha): listed by MetaLinksDB; metabolite binding; score 512; score 503
THRB (Thyroid hormone receptor beta): listed by MetaLinksDB; metabolite binding; score 498; score 490
VDR (Vitamin D3 receptor): listed by MetaLinksDB; metabolite binding; score 438; score 507